# S-adenosyl-L-methionine:7-aminomethyl-7-deazaguanosine ribosyltransferase (ribosyl isomerizing; L-methionine, adenine releasing)
KEGG reaction R10220

Equation
S-Adenosyl-L-methionine + tRNA 7-aminomethyl-7-carbaguanine <=> L-Methionine + Adenine + Epoxyqueuosine in tRNA

Compounds
- S-Adenosyl-L-methionine (C00019, C15H22N6O5S)
- L-Methionine (C00073, C5H11NO2S)
- Adenine (C00147, C5H5N5)
- Epoxyqueuosine in tRNA (C19647)
- tRNA 7-aminomethyl-7-carbaguanine (C20446, C12H18N5O8P(C5H8O6PR)n(C5H8O6PR)n)

Enzymes
- S-adenosylmethionine:tRNA ribosyltransferase-isomerase (EC 2.4.99.17)

Orthologs
- S-adenosylmethionine:tRNA ribosyltransferase-isomerase (queA, K07568): E. coli queA
